N-glycan metabolism in Bos taurus (Bovine)

Class: Glycan metabolism

Member: Glucosidase 2 subunit beta, gene PRKCSH, UniProt Q28034
  Location: Endoplasmic reticulum
  Function: Regulatory subunit of glucosidase II that cleaves sequentially the 2 innermost alpha-1,3-linked glucose residues from the Glc(2)Man(9)GlcNAc(2) oligosaccharide precursor of immature glycoproteins (By similarity). Required for efficient PKD1/Polycystin-1 biogenesis and trafficking to the plasma membrane of the primary cilia (By similarity).
  Evidence for the pathway: by similarity
